Rlbp1, retinaldehyde binding protein 1 (Mus musculus)

Lipid-related gene in the LIPID MAPS Proteome Database (LMP001066). Gene ID 19771. UniProt Q544Y3.

Synonyms: 3110056M11Rik; CRALBP
Map Location: 7 D3 7 45.0 cM
Similarity: Contains CRAL-TRIO domain.
GO function: 11-cis retinal binding (IDA); transporter activity (IEA)
GO component: cell body (IEA); intracellular (IEA)
Domains: CRAL-TRIO domain; CRAL/TRIO, N-terminal domain; Cellular retinaldehyde binding/alpha-tocopherol transport